Reaction class: C1y-C5x:*-*:C1x+C1z+O1a-C1x+C1z+O5x
KEGG reaction class RC00127 (atom-type changes at the reaction centre, the different atoms and the matched atoms)

Substrate-product pairs
  (+)-Camphor / (+)-Borneol
  Dehydroepiandrosterone / Androstenediol
  Bornane-2,6-dione / (+)-6-endo-Hydroxycamphor
  5,20-Epoxy-9alpha-hydroxytaxa-11-en-4alpha-yl acetate / 5,20-Epoxy-9-oxotaxa-11-en-4alpha-yl acetate
  Momilactone A / 3beta-Hydroxy-9beta-pimara-7,15-diene-19,6beta-olide
  3-Oxoglycyrrhetinate / 3alpha-Hydroxyglycyrrhetinate
  1-Hydroxy-p-menth-8-en-2-one / p-Menth-8-ene-1,2-diol
  11beta-Hydroxyandrost-4-ene-3,17-dione / 11beta,17beta-Dihydroxy-4-androsten-3-one
  Estrone / Estradiol-17alpha
  3alpha,7alpha-Dihydroxy-12-oxo-5beta-cholanate / 3alpha,7alpha,12beta-Trihydroxy-5beta-cholanate
  7alpha-Hydroxytestosterone / 7alpha-Hydroxyandrost-4-ene-3,17-dione
  11-Oxocucurbitadienol / 11-Hydroxycucurbitadienol
  Androsterone / Androstan-3alpha,17beta-diol
  Estrone / Estradiol-17beta
  Androstenedione / Testosterone
  Bornane-2,6-dione / (+)-6-exo-Hydroxycamphor
  (1R,2R,4S)-Limonene-1,2-diol / (1R,4S)-1-Hydroxy-2-oxolimonene
  (-)-Camphor / (-)-Borneol
  6-Oxocineole / 6-endo-Hydroxycineole
  Cholic acid / 3alpha,7alpha-Dihydroxy-12-oxo-5beta-cholanate
  Limonene-1,2-diol / (1S,4R)-1-Hydroxy-2-oxolimonene
  5alpha-Androstane-3,17-dione / Dihydrotestosterone

Reactions
  (+)-Borneol + NAD+ <=> (+)-Camphor + NADH + H+ (R02944)
  Androstenediol + NADP+ <=> Dehydroepiandrosterone + NADPH + H+ (R03407)
  (+)-6-endo-Hydroxycamphor <=> Bornane-2,6-dione (R13094)
  5,20-Epoxy-9alpha-hydroxytaxa-11-en-4alpha-yl acetate + 2-Oxoglutarate + Oxygen <=> 5,20-Epoxy-9-oxotaxa-11-en-4alpha-yl acetate + Succinate + CO2 + H2O (R13551)
  3beta-Hydroxy-9beta-pimara-7,15-diene-19,6beta-olide + NADP+ <=> Momilactone A + NADPH + H+ (R08917)
  3alpha-Hydroxyglycyrrhetinate + NADP+ <=> 3-Oxoglycyrrhetinate + NADPH + H+ (R04099)
  p-Menth-8-ene-1,2-diol + NAD+ <=> 1-Hydroxy-p-menth-8-en-2-one + NADH + H+ (R08919)
  11beta,17beta-Dihydroxy-4-androsten-3-one + NADP+ <=> 11beta-Hydroxyandrost-4-ene-3,17-dione + NADPH + H+ (R08980)
  Estradiol-17alpha + NAD+ <=> Estrone + NADH + H+ (R02347)
  3alpha,7alpha,12beta-Trihydroxy-5beta-cholanate + NADP+ <=> 3alpha,7alpha-Dihydroxy-12-oxo-5beta-cholanate + NADPH + H+ (R03495)
  7alpha-Hydroxytestosterone + Acceptor <=> 7alpha-Hydroxyandrost-4-ene-3,17-dione + Reduced acceptor (R04760)
  11beta,17beta-Dihydroxy-4-androsten-3-one + NAD+ <=> 11beta-Hydroxyandrost-4-ene-3,17-dione + NADH + H+ (R08945)
  11-Hydroxycucurbitadienol + [Reduced NADPH---hemoprotein reductase] + Oxygen <=> 11-Oxocucurbitadienol + [Oxidized NADPH---hemoprotein reductase] + 2 H2O (R12009)
  3beta-Hydroxy-9beta-pimara-7,15-diene-19,6beta-olide + NAD+ <=> Momilactone A + NADH + H+ (R08916)
  Androstan-3alpha,17beta-diol + NAD+ <=> Androsterone + NADH + H+ (R13039)
  Estradiol-17beta + NAD+ <=> Estrone + NADH + H+ (R02352)
  Androstenediol + NAD+ <=> Dehydroepiandrosterone + NADH + H+ (R03406)
  Testosterone + NAD+ <=> Androstenedione + NADH + H+ (R01836)
  (+)-6-exo-Hydroxycamphor <=> Bornane-2,6-dione (R13095)
  (1R,2R,4S)-Limonene-1,2-diol + NAD+ <=> (1R,4S)-1-Hydroxy-2-oxolimonene + NADH + H+ (R09388)
  (-)-Borneol + NAD+ <=> (-)-Camphor + NADH + H+ (R02945)
  Androsterone + NADPH + H+ <=> Androstan-3alpha,17beta-diol + NADP+ (R13219)
  6-endo-Hydroxycineole + NAD+ <=> 6-Oxocineole + NADH + H+ (R02994)
  Cholic acid + NADP+ <=> 3alpha,7alpha-Dihydroxy-12-oxo-5beta-cholanate + NADPH + H+ (R02793)
  Estradiol-17alpha + NADP+ <=> Estrone + NADPH + H+ (R02349)
  Limonene-1,2-diol + NAD+ <=> (1S,4R)-1-Hydroxy-2-oxolimonene + NADH + H+ (R06399)
  Testosterone + NADP+ <=> Androstenedione + NADPH + H+ (R01838)
  5alpha-Androstane-3,17-dione + NADH + H+ <=> Dihydrotestosterone + NAD+ (R13221)
  5alpha-Androstane-3,17-dione + NADPH + H+ <=> Dihydrotestosterone + NADP+ (R13220)
  Estradiol-17beta + NADP+ <=> Estrone + NADPH + H+ (R02353)

Pathways
  Steroid hormone biosynthesis (rn00140)
  Monoterpenoid biosynthesis (rn00902)
  Limonene degradation (rn00903)
  Diterpenoid biosynthesis (rn00904)
  Pinene, camphor and geraniol degradation (rn00907)
  Steroid degradation (rn00984)
  Metabolic pathways (rn01100)
  Biosynthesis of secondary metabolites (rn01110)
  Microbial metabolism in diverse environments (rn01120)

Orthologs
  17beta-estradiol 17-dehydrogenase [EC:1.1.1.62] (K00044)
  aldo-keto reductase family 1 member C3 [EC:1.1.1.51 1.1.1.188 1.1.1.213 1.1.1.357] (K04119)
  3(or 17)beta-hydroxysteroid dehydrogenase [EC:1.1.1.51] (K05296)
  testosterone 17beta-dehydrogenase (NADP+) [EC:1.1.1.64] (K10207)
  17beta-estradiol 17-dehydrogenase / very-long-chain 3-oxoacyl-CoA reductase [EC:1.1.1.62 1.1.1.330] (K10251)
  momilactone-A synthase [EC:1.1.1.295] (K13070)
  17beta-estradiol 17-dehydrogenase / 3alpha(17beta)-hydroxysteroid dehydrogenase (NAD+) [EC:1.1.1.62 1.1.1.239] (K13368)
  17beta-estradiol 17-dehydrogenase / all-trans-retinol dehydrogenase (NAD+) / 3alpha(17beta)-hydroxysteroid dehydrogenase (NAD+) [EC:1.1.1.62 1.1.1.105 1.1.1.239] (K13369)
  17beta-estradiol 17-dehydrogenase / 3alpha(17beta)-hydroxysteroid dehydrogenase (NAD+) / 3-oxoacyl-[acyl-carrier protein] reductase alpha subunit [EC:1.1.1.62 1.1.1.239] (K13370)
  17beta-estradiol 17-dehydrogenase / 3beta-hydroxysteroid 3-dehydrogenase [EC:1.1.1.62 1.1.1.270] (K13373)
  hydroxysteroid 17beta dehydrogenase 11 [EC:1.1.1.-] (K25779)
  (+)-borneol dehydrogenase [EC:1.1.1.198] (K29065)
